13-desmethylspirolide C
Homo sapiens, Comparative Toxicogenomics Database, MeSH C517170

Interactions in context:
- 13-desmethylspirolide C binds to and results in decreased activity of [CHRNA4 protein binds to CHRNB2 protein] (PMID 26063663)
- 13-desmethylspirolide C binds to and results in decreased activity of CHRNA7 protein (PMID 26063663)

Effects on cell and tissue processes:
- 13-desmethylspirolide C affects regulation of skeletal muscle acetylcholine-gated channel clustering, in Embryo, Nonmammalian (PMID 26063663)
